Operon: yjaU->comZ operon
Species: Bacillus subtilis 168
Database: SubtiWiki

Genes in order:
1. yjaU (BSU_11280): unknown
2. yjaV (BSU_11290): unknown
3. med (BSU_11300): positive regulator of comK
4. comZ (BSU_11310): unknown
